# Rab11 family-interacting protein 3/4
KEGG ortholog K12485
Symbol: RAB11FIP3_4

## Pathways
- Endocytosis (map04144)

## Functional classification
- KEGG Orthology (KO) > Brite Hierarchies > Protein families: genetic information processing > Membrane trafficking
- Membrane trafficking > Protein recycling > Rab GTPases and associated proteins > Rab11 associated proteins

## Genes in model organisms
- Homo sapiens (human): RAB11FIP4, RAB11FIP3
- Mus musculus (house mouse): Rab11fip3, Rab11fip4
- Drosophila melanogaster (fruit fly): nuf
- Caenorhabditis elegans (nematode): rfip-1
- Rattus norvegicus (rat): Rab11fip3, Rab11fip4
- Danio rerio (zebrafish): rab11fip4b, rab11fip4a, rab11fip3

## References
- Jing J et al. Rab11-FIP3 is a Rab11-binding protein that regulates breast cancer cell motility by modulating the actin cytoskeleton. Eur J Cell Biol 88:325-41 (2009) doi:10.1016/j.ejcb.2009.02.186
- Muto A et al. Mouse Rab11-FIP4 regulates proliferation and differentiation of retinal progenitors in a Rab11-independent manner. Dev Dyn 236:214-25 (2007) doi:10.1002/dvdy.21009
